Oxidative stress in sleep deprivation-induced reproductive dysfunction: A rationale for anti-oxidant intervention
The role of oxidative stress in sleep deprivation-induced reproductive dysfunction: A rationale for anti-oxidant intervention. Keke Chen, et al. Iran J Basic Med Sci. 2026;29(2). PMC13090943, F3

Schematic representation of the potential mechanisms by which sleep deprivation leads to female reproductive disorders, with sleep deprivation-induced oxidative stress being a major pathway
